Organism: Prochlorococcus marinus (strain NATL2A)

Sub-pathway: biotin from 7,8-diaminononanoate
Step 2 of 2: Biotin synthase, gene bioB (PMN2A_0655), UniProt Q46K32, EC 2.8.1.6
  (4R,5S)-dethiobiotin + (sulfur carrier)-SH + 2 reduced [2Fe-2S]-[ferredoxin] + 2 S-adenosyl-L-methionine = (sulfur carrier)-H + biotin + 2 5'-deoxyadenosine + 2 L-methionine + 2 oxidized [2Fe-2S]-[ferredoxin] [RHEA:22060]
  Cofactors: [4Fe-4S] cluster, [2Fe-2S] cluster
  Evidence for the pathway: by sequence model

Pathway: biotin biosynthesis (cofactor biosynthesis) in Prochlorococcus marinus (strain NATL2A).
